Csf3r (MGI:MGI:1339755)
GO-CAM causal activity model. Organism: Mus musculus.

Annotated activities:
- Csf3r has granulocyte colony-stimulating factor binding; input Csf3r [physical interaction: PMID 2158861]
- Csf3r acts causally upstream of or within neutrophil chemotaxis [mutant phenotype: PMID 10485650]
- Csf3r acts causally upstream of or within regulation of myeloid cell differentiation [genetic interaction: PMID 23136256]